trans-Geranyl-CoA (cpd15169) in ModelSEED biochemistry

formula C31H46N7O17P3S, charge -4, mass 914.0; SMILES CC(C)=CCC/C(C)=C/C(=O)SCCNC(=O)CCNC(=O)[C@H](O)C(C)(C)COP(=O)([O-])OP(=O)([O-])OC[C@H]1O[C@@H](n2cnc3c(N)ncnc32)[C@H](O)[C@@H]1OP(=O)([O-])[O-]; InChIKey FWLPCGPDGSQPGT-WJGFBNMQSA-J

Synonyms: 3'-phosphonatoadenosine 5'-{3-[(3R)-4-{[3-({2-[((2Z)-3,7-dimethylocta-2,5-dienoyl)sulfanyl]ethyl}amino)-3-oxopropyl]amino}-3-hydroxy-2,2-dimethyl-4-oxobutyl] dihydrogen}; cis-geranyl-CoA; Z-geranoyl-CoA(4-); geranoyl-CoA; geranoyl-coA

KEGG C16465; MetaCyc CPD-1827; ChEBI 57377

Formed in:
- Citronellyl-CoA + Acceptor <=> trans-Geranyl-CoA + Donor-H2 (rxn22229, EC 1.3.99.-)
- Citronellyl-CoA + ETF-Oxidized <=> trans-Geranyl-CoA + ETF-Reduced (rxn45811)
Consumed in:
- H2O + trans-Geranyl-CoA => CoA + H+ + Geranic acid (rxn07886, EC 2.8.3.-)
- trans-Geranyl-CoA <=> Geranoyl-CoA (rxn07887, EC 5.2.1.-)
- ATP + H2CO3 + trans-Geranyl-CoA <=> ADP + Phosphate + H+ + Isohexenyl-glutaconyl-CoA (rxn19772, EC 6.4.1.5)